Organism: Mycobacterium bovis (strain BCG / Pasteur 1173P2)

Sub-pathway: heme O from protoheme
Step 1 of 1: Protoheme IX farnesyltransferase, gene ctaB (BCG_1512), UniProt A1KIP0, EC 2.5.1.141
  heme b + (2E,6E)-farnesyl diphosphate + H2O = Fe(II)-heme o + diphosphate [RHEA:28070]
  Location: Cell membrane; Multi-pass membrane protein
  Evidence for the pathway: by sequence model

Pathway: heme O biosynthesis (porphyrin-containing compound metabolism) in Mycobacterium bovis (strain BCG / Pasteur 1173P2).
